Pathway: methanofuran biosynthesis
Organism: Methanopyrus kandleri (strain AV19 / DSM 6324 / JCM 9639 / NBRC 100938)

Class: Cofactor biosynthesis

Member: Probable L-tyrosine/L-aspartate decarboxylase, gene mfnA (MK1500), UniProt Q8TV92, EC 4.1.1.11, 4.1.1.25
  L-tyrosine + H(+) = tyramine + CO2 [RHEA:14345]
  L-aspartate + H(+) = beta-alanine + CO2 [RHEA:19497]
  Cofactors: pyridoxal 5'-phosphate
  Evidence for the pathway: by sequence model
Member: (5-formylfuran-3-yl)methyl phosphate synthase, gene mfnB (MK1602), UniProt Q8TUZ9, EC 4.2.3.153
  2 D-glyceraldehyde 3-phosphate = 4-(hydroxymethyl)-2-furancarboxaldehyde phosphate + phosphate + 2 H2O [RHEA:43536]
  Evidence for the pathway: by sequence model
